Relations of Homo sapiens FAM20C in Comparative Toxicogenomics Database, through Pathway Commons
Gene-to-gene relations here were derived automatically, often by joining two papers through a shared chemical. They need not mean that one gene acts on the other.

FAM20C has its expression controlled by INS [PMID 28628672]; NOG [PMID 27188386].
FAM20C is affected by 3-isobutyl-1-methyl-7H-xanthine [PMID 28628672]; 5-fluorouracil [PMID 16584549]; Arsenic [PMID 25304211]; Arsenic Trioxide [PMID 22521957]; FREE Fe [PMID 20368581]; Iron [PMID 20368581]; N(alpha)-methyl-L-tryptophan [PMID 31054353]; S-(1,2-dichlorovinyl)-L-cysteine [PMID 35811015]; afimoxifene [PMID 21233418]; aflatoxin B1 [PMID 22100608, 27153756, 30157460]; all-trans-retinoic acid [PMID 33167477]; aristolochic acid A [PMID 33212167]; benzene [PMID 19162166]; benzo[a]pyrene [PMID 19770486, 20064835, 26238291, 27901495, 32234424]; benzo[a]pyrene diol epoxide I [PMID 19150397]; benzo[e]pyrene [PMID 30157460]; bisphenol A [PMID 31601247]; bisphenol F [PMID 28628672]; butan-1-ol [PMID 29432896]; calcitriol [PMID 16002434]; cisplatin [PMID 19561079, 27392435]; copper(II) sulfate [PMID 19549813]; cyclosporin A [PMID 25562108]; dexamethasone [PMID 28628672]; dorsomorphin [PMID 27188386].
FAM20C is affected by entinostat [PMID 26272509, 27188386]; estrogen [PMID 21233418]; indometacin [PMID 28628672]; iron dichloride [PMID 35984750]; lipopolysaccharide [PMID 35811015]; menadione [PMID 20044591]; methapyrilene [PMID 30157460]; nickel atom [PMID 25583101]; phenylmercury acetate [PMID 26272509, 27188386]; sodium arsenite [PMID 28595984, 34032870]; sunitinib [PMID 31533062]; trichostatin A [PMID 24935251]; urethane [PMID 28818685]; valproic acid [PMID 23179753, 24383497, 25979313, 26272509, 27188386, 28001369 and 1 more]; vorinostat [PMID 27188386].